Reaction: 9beta-pimara-7,15-diene (MNXM1807) + a reduced flavin (MNXM728238) + O2 (MNXM735438) = an oxidized flavin (MNXM729100) + 9beta-pimara-7,15-diene-3beta-ol (MNXM745661) + H2O (WATER)
Not balanced or not checked.
Compounds:
- 9beta-pimara-7,15-diene (MNXM1807; chebi:50067), C20H32, charge 0, SMILES C=C[C@]1(C)CC[C@@H]2C(=CC[C@H]3C(C)(C)CCC[C@]23C)C1
- a reduced flavin (MNXM728238; chebi:62787), C12H11N4O2*, charge 0, SMILES [*]N1C2=CC(C)=C(C)C=C2NC2=C1NC(=O)NC2=O
- O2 (MNXM735438; chebi:15379), O2, charge 0, SMILES O=O
- an oxidized flavin (MNXM729100; chebi:60531), C12H8N4O2*, charge -1, SMILES [*]N1C2=CC(C)=C(C)C=C2N=C2C(=O)[N-]C(=O)N=C21
- 9beta-pimara-7,15-diene-3beta-ol (MNXM745661; chebi:138966), C20H32O, charge 0, SMILES C=C[C@]1(C)CC[C@@H]2C(=CC[C@H]3C(C)(C)[C@@H](O)CC[C@]23C)C1
- H2O (WATER; mnx:WATER), H2O, charge 0, SMILES [H]O[H]

The same reaction in each source database:
- MetaCyc: (-)-9beta-pimara-7,15-diene + a reduced [NADPH-hemoprotein reductase] + dioxygen => 9beta-pimara-7,15-diene-3beta-ol + an oxidized [NADPH-hemoprotein reductase] + H2O

Names: syn-pimaradiene 3-monooxygenase
EC numbers: 1.14.14.68 (syn-pimaradiene 3-monooxygenase)
Source identifiers: MetaCyc RXN-18937
MetaNetX MNXR164129
